Candidate Homo sapiens genes, from OCR of the figure and alias matching: GAL, GMDS, MAN2B1

Caption: Metabolic pathways for the whole cell biosynthesis of 2′-fucosyllactose (2′-FL) in Escherichia coli. Salvage GDP-L-fucose pathway enzyme is depicted in red, de novo GDP-L-fucose synthesis pathway enzymes in blue and α1,2-fucosyltransferase enzyme in green. Enzymes and molecules are abbreviated as follows: Gal, D-galactose; GDP-4k-6d-Man, GDP-4-keto-6-deoxymannose; GDP-Man, GDP-α-D-mannose; GDP-L-Fuc, GDP-β-L-fucose; Glc, D-glucose; FucP, fucose permease; GlpF, glycerol MIP channel; LacY, lactose permease; Man-1P, α-D-mannose-1-phosphate; Man-6P, α-D-mannose-6-phosphate; ManB, phosphomannomutase; ManC, mannose-1-phosphate guanylyltransferase; Gmd, GDP-mannose 4,6-dehydratase; WcaG, GDP-fucose synthase; FutC, α1,2-fucosyltransferase; LacZ, β-galactosidase.
Paper: Construction of Escherichia coli strains with chromosomally integrated expression cassettes for the synthesis of 2′-fucosyllactose. Florian Baumgärtner, et al. Microb Cell Fact. 2013;12:40-40. PMC3655002, F1
Pathway figure: Metabolic pathways for the whole cell biosynthesis of 2′-fucosyllactose (2′-FL) in Escherichia coli
